A KEGG ortholog group

## Functional classification
KEGG Orthology (KO) > Brite Hierarchies > Protein families: genetic information processing > Mitochondrial biogenesis
Mitochondrial biogenesis > Mitochondrial DNA transcription, translation, and replication factors > Mitochondrial transcription and translation factors > Other mitochondrial DNA transcription and translation factors

The ortholog described above: G-rich sequence factor 1
KEGG ortholog K24984
Symbol: GRSF1

## Genes in model organisms
Homo sapiens (human): GRSF1
Mus musculus (house mouse): Grsf1
Rattus norvegicus (rat): Grsf1
Danio rerio (zebrafish): grsf1

## References
Qian Z and Wilusz J. GRSF-1: a poly(A)+ mRNA binding protein which interacts with a conserved G-rich element. Nucleic Acids Res 22:2334-43 (1994) PMID:8036161
